Transcription factor: ZHX1 (zinc fingers and homeoboxes 1)
Species: Homo sapiens
Database: CollecTRI
Content: signed transcription factor to target gene interactions collected from curated and text-mined resources

Targets with no sign in the literature, counted as activated by default (1):
- ZHX1 (zinc fingers and homeoboxes 1): ExTRI; PMID 12527199
